# Abl1 (Abl proto-oncogene 1, non-receptor tyrosine kinase)

Organism: Mus musculus
Source: PhosphoSitePlus kinase-substrate dataset
Notation: residue and position, then seven residues on each side, with modifiable residues in lower case

Substrates (30):
- Abl1 (Abl proto-oncogene 1, non-receptor tyrosine kinase): Y393 RLMTGDTytAHAGAK in PK_Tyr_Ser-Thr (in vitro); Y226 KRNKPTIyGVSPNyD (in vitro)
- Fus (fused in sarcoma): Y518 QDRRERPy_______ (in vivo)
- Cdv3 (carnitine deficiency-associated gene expressed in ventricle 3): Y120 FEQREVDySGLRVQA in CDV3 (in vitro)
- Wwtr1 (WW domain containing transcription regulator 1): Y316 sGLGLGCySVPTTPE (in vivo and in vitro, human kinase)
- Dok1 (docking protein 1): Y361 DsKEDPIyDEPEGLA (in vivo and in vitro)
- Enah (ENAH actin regulator): Y296 PLPSGPAyASALPPP (in vivo)
- Cdkn1a (cyclin dependent kinase inhibitor 1A): Y76 SLGLPKVyLsPGSRS (in vitro, human kinase)
- Zap70 (zeta-chain (TCR) associated protein kinase): Y318 TSVyESPySDPEELK (in vivo)
- Prkcd (protein kinase C, delta): Y311 TTEsVGIyQGFEKKP (in vitro)
- Jak2 (Janus kinase 2): Y1008 LPQDKEyyKVKEPGE in PK_Tyr_Ser-Thr (in vitro, human kinase); Y1007 VLPQDKEyyKVKEPG in PK_Tyr_Ser-Thr (in vitro, human kinase)
- Top1 (topoisomerase (DNA) I): Y270 AKMLDHEytTKEIFR in Topoisom_I_N (in vivo, human kinase)
- Parp1 (poly (ADP-ribose) polymerase family, member 1): Y829 HATTHNAyDLEVIDI in PARP (in vivo)
- Ybx1 (Y box protein 1): Y70 WFNVRNGyGFINRND in CSD (in vivo and in vitro, human kinase); Y97 kkNNPRKyLRsVGDG in CSD (in vivo and in vitro, human kinase)
- Dab1 (disabled 1): Y232 SQKKEGVyDVPKSQP (in vitro, human kinase); Y220 PETEENIyQVPTSQK (in vitro, human kinase)
- Myod1 (myogenic differentiation 1): Y30 FETADDFyDDPCFDs in Basic (in vivo and in vitro, human kinase); Y212 CSDGMMDySGPPSGP in Myf5 (in vivo and in vitro, human kinase)
- Wasf2 (WASP family, member 2): Y150 GKEALKFyTNPSyFF (in vivo); Y150 GKEALKFyTNPSyFF (in vivo, human kinase)
- Sos1 (SOS Ras/Rac guanine nucleotide exchange factor 1): Y1182 SKAYsPRysISDRTS (in vivo and in vitro, human kinase)
- Raph1 (Ras association (RalGDS/AF-6) and pleckstrin homology domains 1): Y479 LLRAsGIyYVPKGKA in PH (in vivo); Y1242 GGSHISGyATLRRGP (in vivo)
- Dcx (doublecortin): Y125 ELEEGESyVCSSDNF in DCX (in vivo)
- Cdk5 (cyclin dependent kinase 5): Y15 EkIGEGtyGtVFKAK in Pkinase (in vivo)
- Cat (catalase): Y386 yRARVANyQRDGPMC in Catalase (in vivo, human kinase); Y231 NADGEAVyCkFHYkT in Catalase (in vivo, human kinase)
- Abi1 (abl interactor 1): Y213 PPTVPNDyMtsPARL (in vivo, human kinase); Y428 IEKVVAIyDYTKDKD in SH3_1 (in vivo, human kinase)
- Sorbs1 (sorbin and SH3 domain containing 1): Y632 LCSYQALySYVPQND in SH3_9 (in vivo, human kinase); Y326 RAEPKSIyEYQPGKS (in vivo, human kinase); Y360 SEPPGYIySSNFHAV (in vivo, human kinase)
- Cttn (cortactin): Y466 TyTSEPVyETTEAPG (in vivo)
- Rin1 (Ras and Rab interactor 1): Y35 KPstDPLyDTPDTRG (in vivo, human kinase)
- Bmpr1a (bone morphogenetic protein receptor, type 1A): Y458 EEyQLPyyNMVPSDP in PK_Tyr_Ser-Thr (in vitro); Y453 TGGIVEEyQLPyyNM in PK_Tyr_Ser-Thr (in vitro); Y457 VEEyQLPyyNMVPSD in PK_Tyr_Ser-Thr (in vitro); Y467 MVPSDPSyEDMREVV in PK_Tyr_Ser-Thr (in vitro); Y458 EEyQLPyyNMVPSDP in PK_Tyr_Ser-Thr (in vivo, human kinase); Y453 TGGIVEEyQLPyyNM in PK_Tyr_Ser-Thr (in vivo, human kinase); Y457 VEEyQLPyyNMVPSD in PK_Tyr_Ser-Thr (in vivo, human kinase); Y467 MVPSDPSyEDMREVV in PK_Tyr_Ser-Thr (in vivo, human kinase)
- Apbb1 (amyloid beta precursor protein binding family B member 1): Y547 VQKFQVYyLGNVPVA in PID (in vivo and in vitro)
- Ptpn11 (protein tyrosine phosphatase, non-receptor type 11): Y542 sKRKGHEytNIKYSL (in vitro, human kinase); Y63 IQNTGDyyDLyGGEK in SH2 (in vivo, human kinase); Y580 REDsARVyENVGLMQ (in vivo and in vitro, human kinase)
- Mapk14 (mitogen-activated protein kinase 14): Y323 DEPVADPyDQSFESR (in vivo and in vitro, human kinase); Y182 tDDEMtGyVAtRWYR in Pkinase (in vivo and in vitro, human kinase)
- Crk (Crk proto-oncogene, adaptor protein): Y221 GGPEPGPyAQPsVNt (in vitro, human kinase)
